Category: Alveolar rhabdomyosarcoma
Organism: Homo sapiens
Source: DisGeNet, disease

Members (4):
- FOXO1, PAX3, PAX7, TP73